Amidinoproclavaminate (cpd04060) in ModelSEED biochemistry

formula C9H16N4O4, charge 0, mass 244.0; SMILES NC(=[NH2+])NCC[C@@H](O)[C@@H](C(=O)[O-])N1CCC1=O; InChIKey MPNWPLYZGCKKFY-VDTYLAMSSA-N

Synonyms: (2S,3R)-5-{[amino(iminiumyl)methyl]amino}-3-hydroxy-2-(2-oxoazetidin-1-yl)pentanoate; Guanidinoproclavaminate; Guanidinoproclavaminic acid; guanidinoproclavaminic acid

KEGG C06657; MetaCyc AMIDINOPROCLAVAMINATE; ChEBI 58647

Formed in:
- O2 + 2-Oxoglutarate + Deoxyamidinoproclavaminate => CO2 + Succinate + Amidinoproclavaminate (rxn03763, EC 1.14.11.21)
Consumed in:
- H2O + Amidinoproclavaminate => Urea + Proclavaminate (rxn03658, EC 3.5.3.22)